Pathway: L-leucine biosynthesis
Organism: Clostridium pasteurianum

Class: Amino-acid biosynthesis

Sub-pathway: L-leucine from 3-methyl-2-oxobutanoate
Step 2 of 4: 3-isopropylmalate dehydratase small subunit, gene leuD, UniProt P31960, EC 4.2.1.33
  (2R,3S)-3-isopropylmalate = (2S)-2-isopropylmalate [RHEA:32287]
Step 3 of 4: 3-isopropylmalate dehydrogenase, gene leuB, UniProt P31958, EC 1.1.1.85
  (2R,3S)-3-isopropylmalate + NAD(+) = 4-methyl-2-oxopentanoate + CO2 + NADH [RHEA:32271]
  Cofactors: Mg(2+), Mn(2+)
  Location: Cytoplasm
  Function: Catalyzes the oxidation of 3-carboxy-2-hydroxy-4-methylpentanoate (3-isopropylmalate) to 3-carboxy-4-methyl-2-oxopentanoate. The product decarboxylates to 4-methyl-2 oxopentanoate (By similarity).
